Equation: cholesterol + NADP(+) = desmosterol + NADPH + H(+)
Left side:
- cholesterol: CHEBI:16113; formula C27H46O, charge 0; SMILES CC(C)CCC[C@@H](C)[C@H]1CC[C@H]2[C@@H]3CC=C4C[C@@H](O)CC[C@]4(C)[C@H]3CC[C@]12C
- NADP(+) [NADP(3−)]: CHEBI:58349; formula C21H25N7O17P3, charge -3; SMILES NC(=O)c1ccc[n+]([C@@H]2O[C@H](COP(=O)([O-])OP(=O)([O-])OC[C@H]3O[C@@H](n4cnc5c(N)ncnc54)[C@H](OP(=O)([O-])[O-])[C@@H]3O)[C@@H](O)[C@H]2O)c1
Right side:
- desmosterol: CHEBI:17737; formula C27H44O, charge 0; SMILES CC(C)=CCC[C@@H](C)[C@H]1CC[C@H]2[C@@H]3CC=C4C[C@@H](O)CC[C@]4(C)[C@H]3CC[C@]12C
- NADPH [NADPH(4−)]: CHEBI:57783; formula C21H26N7O17P3, charge -4; SMILES NC(=O)C1=CN([C@@H]2O[C@H](COP(=O)([O-])OP(=O)([O-])OC[C@H]3O[C@@H](n4cnc5c(N)ncnc54)[C@H](OP(=O)([O-])[O-])[C@@H]3O)[C@@H](O)[C@H]2O)C=CC1
- H(+) [hydron]: CHEBI:15378; formula H, charge 1; SMILES [H+]
Reaction SMILES (left to right): [H][C@@]12C/C=C3/C[C@@H](O)CC[C@]3(C)[C@@]1([H])CC[C@@]1(C)[C@@]2([H])CC[C@]1([H])[C@H](C)CCCC(C)C.NC(=O)C1=CC=C[N+]([C@@H]2O[C@H](COP(=O)([O-])OP(=O)([O-])OC[C@H]3O[C@@H](N4C=NC5=C4N=CN=C5N)[C@H](OP(=O)([O-])[O-])[C@@H]3O)[C@@H](O)[C@H]2O)=C1>>[H][C@@]12C/C=C3/C[C@@H](O)CC[C@]3(C)[C@@]1([H])CC[C@@]1(C)[C@@]2([H])CC[C@]1([H])[C@H](C)CCC=C(C)C.NC(=O)C1=CN([C@@H]2O[C@H](COP(=O)([O-])OP(=O)([O-])OC[C@H]3O[C@@H](N4C=NC5=C4N=CN=C5N)[C@H](OP(=O)([O-])[O-])[C@@H]3O)[C@@H](O)[C@H]2O)C=CC1.[H+]
Status: approved, chemically balanced.

Enzymes curated in Swiss-Prot (5 proteins, 5 organisms):
- Homo sapiens (Human): DHCR24 (Q15392; physiological direction right-to-left; experimental; PMID:11519011, PMID:21671375, PMID:25637936)
- Caenorhabditis elegans: dhcr-24 (O17397; by similarity)
- Macaca fascicularis (Crab-eating macaque) (Cynomolgus monkey): DHCR24 (Q60HC5; physiological direction right-to-left; by similarity)
- Mus musculus (Mouse): Dhcr24 (Q8VCH6; physiological direction left-to-right; by similarity)
- Rattus norvegicus (Rat): Dhcr24 (Q5BQE6; physiological direction right-to-left; by similarity)

Literature: PMID:23583456, PMID:12162789, PMID:22178193, PMID:9291139, PMID:11519011, PMID:25217510

Enzyme classification: EC 1.3.1.72, Delta(24)-sterol reductase
Cross-references: Reactome R-HSA-196417.4; MetaCyc RXN66-28; KEGG R01457
Rhea entry RHEA:36391.
